# Glutathione biosynthesis
KEGG network variation map nt06026, Homo sapiens
Category: Pathway view; Amino acid metabolism

[Members]
- 5-Oxoproline metabolism (N00899): 5-Oxoproline -- OPLAH -> Glu
- Glutathione biosynthesis (N01589): Cys+Glu -- (GCLC+GCLM) >> GSS -> GSH -- GPX -> GSSG
- Glutathione reduction (N00904): GSSG+NADPH -- GSR -> GSH+NADP+
- NADP+ reduction (N00905): NADP+ -- (IDH1/2,PGD,G6PD) -> NADPH

[Diseases]
- Anemia due to disorders of glutathione metabolism (H00668)

[Cross-references]
- PATH: hsa00480
- MD: hsa_M00118
